A biochemical reaction

Equation
11-epi-Prostaglandin F2alpha + NADP+ <=> Prostaglandin D2 + H+ + NADPH

Compounds
* NADPH (C00005, C21H30N7O17P3)
* NADP+ (C00006, C21H29N7O17P3)
* H+ (C00080, H)
* Prostaglandin D2 (C00696, C20H32O5)
* 11-epi-Prostaglandin F2alpha (C05959, C20H34O5)

Substrate-product pairs
* NADPH / NADP+ (RC00001)
* Prostaglandin D2 / 11-epi-Prostaglandin F2alpha (RC00154)

Pathways
* Arachidonic acid metabolism (map00590)

Name of this reaction: 11-epi-prostaglandin F2alpha:NADP+ 11-oxidoreductase
KEGG reaction R02799

Enzymes
* prostaglandin-F synthase (EC 1.1.1.188)

Orthologs
* aldo-keto reductase family 1 member C3 (AKR1C3, K04119): human AKR1C8, AKR1C3

Cross-references
* RHEA: 45319
